Pathway figure: Effect of Yiqi Huoxue Tongluo Decoction on Spinal Cord Microglia Activation and ASK1-MKK3-p38 Signal Pathway in Rats with Diabetic Neuropathic Pain
Paper: The Effect of Yiqi Huoxue Tongluo Decoction on Spinal Cord Microglia Activation and ASK1-MKK3-p38 Signal Pathway in Rats with Diabetic Neuropathic Pain. Fanjing Wang, et al. Evid Based Complement Alternat Med. 2022;2022:2408265. PMC9135525, F9
Text mining of the figure suggests these Homo sapiens genes: MAP2K3, CRK, MAPK14, MAPK1, AIMP2, GRAP2, AHSA1, POLDIP2, MAPK11, MAPK12, MAPK13, IL1B, IL6, TNF, CORD1

Caption: Schematic diagram depicting the effects of YQHX on diabetic neuropathic pain via inhibiting the ASK1-MKK3-p38 signaling pathway in spinal cord microglia.
